U2af1: innate immunity interactions
Curated in InnateDB. Organism: Mus musculus.

Eed physically associates with U2af1 (physical association). coimmunoprecipitation, stem cell, embryo, PMID 24457600